A compound

[Properties]
- Formula: C15H26O
- Exact mass: 222.1984
- Mol weight: 222.37

[Pathways]
- Biosynthesis of terpenoids and steroids (map01062)
- Metabolic pathways (map01100)

[Classification]
- Lipids > PR  Prenol lipids > PR01 Isoprenoids > PR0103 C15 isoprenoids (sesquiterpenes) > PR010306 Bisabolane sesquiterpenoids
- Phytochemical compounds > Terpenoids > Sesquiterpenoids (C15) > Bisabolanes

The compound described above: (-)-alpha-Bisabolol
KEGG compound C09621
Also called: Levomenol

[Cross-references]
- CAS: 23089-26-1
- PubChem: 11811
- LIPIDMAPS: LMPR0103060001
- KNApSAcK: C00003103 C00011607
- NIKKAJI: J38.588C
